Ligand: PGE2 (made or released through Ptges2)
Organism: Mus musculus

Receptors in cell-cell communication lists:
- Ptger1 (Prostaglandin E2 receptor EP1 subtype): listed by CellChatDB v2; Prostaglandin signalling; non-protein signaling; PMID 34949672, 21508345
- Ptger2 (Prostaglandin E2 receptor EP2 subtype): listed by CellChatDB v2; Prostaglandin signalling; non-protein signaling; PMID 34949672, 21508345
- Ptger3 (Prostaglandin E2 receptor EP3 subtype): listed by CellChatDB v2; Prostaglandin signalling; non-protein signaling; PMID 34949672, 21508345
- Ptger4 (Prostaglandin E2 receptor EP4 subtype): listed by CellChatDB v2; Prostaglandin signalling; non-protein signaling; PMID 34949672, 21508345